MNXR102941: Phospholipid: diacylglycerol acyltransferase (18:1(11Z))

Reaction: TG(18:1(11Z)/18:1(9Z)/18:1(11Z)) (MNXM135915) + 1-octadec-9-enoyl-sn-glycerol 3-phosphate (MNXM145555) = 1,2-Diacyl-sn-glycerol (1-(11Z)-octadecenoyl,2-(9Z)-octadecenoyl, 18:1(11Z)/18:1(9Z)) (MNXM145566) + 1-(9Z)-octadecenoyl,2-(11Z)-octadecenoyl-sn-glycerol 3-phosphate (MNXM145697)
Not balanced or not checked.

The same reaction in each source database:
- BiGG PLDAGAT18111Z1819Z18111Z3 (Phospholipid: diacylglycerol acyltransferase (18:1(11Z))): 1-octadec-9-enoyl-sn-glycerol 3-phosphate + Triacylglycerol (18:1(11Z)/18:1(9Z)/18:1(11Z)) = 1,2-Diacyl-sn-glycerol (1-(11Z)-octadecenoyl,2-(9Z)-octadecenoyl, 18:1(11Z)/18:1(9Z)) + 1-(9Z)-octadecenoyl,2-(11Z)-octadecenoyl-sn-glycerol 3-phosphate
- ModelSEED rxn35061 (phospholipid: diacylglycerol acyltransferase (18:1(11Z)); R_PLDAGAT18111Z1819Z18111Z3): 1,2-Diacyl-sn-glycerol (1-(11Z)-octadecenoyl,2-(9Z)-octadecenoyl, 18:1(11Z)/18:1(9Z)) + 1-(9Z)-octadecenoyl,2-(11Z)-octadecenoyl-sn-glycerol 3-phosphate = 1-octadec-9-enoyl-sn-glycerol 3-phosphate + Triacylglycerol (18:1(11Z)/18:1(9Z)/18:1(11Z))
